Pathway figure: Roles of MAS-related G protein coupled receptor-X2 (MRGPRX2) on mast cell-mediated host defense, pseudoallergic drug reactions and chronic inflammatory diseases
Paper: Roles of MAS-related G protein coupled receptor-X2 (MRGPRX2) on mast cell-mediated host defense, pseudoallergic drug reactions and chronic inflammatory diseases. Hariharan Subramanian, et al. J Allergy Clin Immunol. ;138(3):700-710. PMC5014572, F3
Text mining of the figure suggests these Homo sapiens genes: EPO, MBP, NPS, MRGPRX2, ORAI1, ORAI2

Caption: The ligands for MRGPRX2 activate pertussis toxin-dependent Gαi and pertussis toxin-independent Gαq pathways for MC responses. MCs express MRGPRX2 on the cell surface as well as intracellular sites. The extracellular receptor probably uses the Orai-1 Ca2+ channel and the pertussis toxin-independent Gαq pathway for MC degranulation whereas the intracellular receptor may use the Orai-2 Ca2+ channel to mediate MC responses. Activation of MRGPRX2 also results in Gαi-dependent production of the pruritogenic cytokine IL-31 via the MAP kinase and Akt-dependent pathways.
